A mathematical model

Component input_values
  values: PA = 103.525 mmHg, PO2ART = 97.0439 mmHg, PLA = 2 mmHg, PRA = 0.00852183 mmHg, PPA = 15.6376 mmHg

This is Guyton Model: Autonomics (CellML model, repository biosimulations/biosimulations-physiome).

Publication: PMID 4334846

This is a CellML 1.1 version of the Autonomics Module of the Guyton Circulation model. To run, click on "Solve using OpenCell" and all dependent files and components will be imported. To run offline, please download all files from the workspace into the same directory and open "autonomics_parent.cellml" in OpenCell.
This CellML model has not been validated. The equations in this file may contain errors and the output from the model may not conform to the results from the MODSIM program. Due to the differences between procedural code (in this case C-code) and declarative languages (CellML), some aspects of the original model were not able to be encapsulated by the CellML model (such as the damping of variables). Work is underway to fix these omissions and validate the CellML model. We also anticipate that many of these problems will be fixed when the CellML 1.0 models are combined in a CellML 1.1 format.
Arthur Guyton (1919-2003) was an American physiologist who became famous for his 1950s experiments in which he studied the physiology of cardiac output and its relationship with the peripheral circulation. The results of these experiments challenged the conventional wisdom that it was the heart itself that controlled cardiac output. Instead Guyton demonstrated that it was the need of the body tissues for oxygen which was the real regulator of cardiac output. The "Guyton Curves" describe the relationship between right atrial pressures and cardiac output, and they form a foundation for understanding the physiology of circulation.
The Guyton model of fluid, electrolyte, and circulatory regulation is an extensive mathematical model of human circulatory physiology, capable of simulating a variety of experimental conditions, and contains a number of linked subsystems relating to circulation and its neuroendocrine control.
This is a CellML translation of the Guyton model of the regulation of the circulatory system. The complete model consists of separate modules each of which characterise a separate physiological subsystems. The Circulation Dynamics is the primary system, to which other modules/blocks are connected. The other modules characterise the dynamics of the kidney, electrolytes and cell water, thirst and drinking, hormone regulation, autonomic regulation, cardiovascular system etc, and these feedback on the central circulation model. The CellML code in these modules is based on the C code from the programme C-MODSIM created by Dr Jean-Pierre Montani.
This particular CellML model describes the autonomic control of the circulation, which primarily operates through the sympathetic system, though also to a slight extent through parasympathetic signals to the heart. These have been lumped together, and there are basically three separate feedback mechanisms in this computational block. These are: (1) feedback from the baroreceptor control system; (2) feedback from the peripheral chemoreceptors in the carotid and aortic bodies,; and (3) feedback control of the circulatory system caused by central nervous system ischemia, that is, ischemia of the vasomotor center of the brainstem. Several other inputs that affect the autonomic nervous system are also included. These are: activation of the autonomic nervous system during exercise; baroreceptor feedback effects from pulmonary artery pressure (PPA), left atrial pressure (PLA), and an effect of low blood PO2 (PO2ART).
There are several publications referring to the Guyton model. One of these papers is cited below:
Circulation: Overall Regulation, A.C. Guyton, T.G. Coleman, and H.J. Granger, 1972, Annual Review of Physiology , 34, 13-44. PubMed ID: 4334846